Transport systems of one family in the Transporter Classification Database (P-P-bond-hydrolysis-driven transporters).

The T7 pore complex, gp14/gp15/gp16 (Hu et al. 2013). Many tailed bacteriophages assemble ejection proteins and a portal-tail complex at a unique vertex of the capsid. The ejection proteins form a transenvelope channel extending the portal-tail channel for the delivery of genomic DNA in cell infection. Chen et al. 2021 reported the structure of the mature bacteriophage T7, including the ejection proteins, as well as the structures of the full and empty T7 particles in complex with their cell receptor lipopolysaccharide. The near-atomic-resolution reconstruction showed that the ejection proteins in the mature T7 assemble into a core, which comprises a fourfold gene product 16 (gp16) ring, an eightfold gp15 ring, and a putative eightfold gp14 ring. The gp15 and gp16 are mainly composed of helix bundles, and gp16, with two 3 TMS bundles at residues 310 - 420 and 1130 - 1270, respectively, harbors a lytic transglycosylase domain for degrading the bacterial peptidoglycan layer. When interacting with the lipopolysaccharide, the T7 tail nozzle opens. Six copies of gp14 anchor to the tail nozzle, extending the nozzle across the lipopolysaccharide lipid bilayer. The structures of gp15 and gp16 in the mature T7 suggest that they should undergo remarkable conformational changes to form the transenvelope channel. Hydrophobic α-helices were observed in gp16 but not in gp15, suggesting that gp15 forms the channel in the hydrophilic periplasm and gp16 forms the channel in the cytoplasmic membrane (Chen et al. 2021).
  Example: plus The HsdR subunit of the EcoK1 restriction/modification enzyme of E. coli (P08956) [Virus, The T7 pore complex formed from internal virion protein gp14/gp15/gp16, gp14 (internal virion protein B) (P03724) (196 aas) gp15 (internal virion protein C) (P03725) (747 aas) gp16 (internal virion protein D) (P03726) (1318 aas)]
  Substrates: deoxyribonucleic acid
  Proteins: 14 (P03724) - Internal virion protein gp14 - Escherichia phage T7 (Bacteriophage T7); 15 (P03725) - Internal virion protein gp15 - Escherichia phage T7 (Bacteriophage T7); 16 (P03726) - Peptidoglycan transglycosylase gp16 - Escherichia phage T7 (Bacteriophage T7); hsdR (P08956) - Type I restriction enzyme EcoKI endonuclease subunit - Escherichia coli (strain K12)
  PMIDs: 6864790, 8203016, 3323532, 7610040, 9278503, 16738553, 1650347

Substrates: deoxyribonucleic acid
  Proteins: AGY36938.1; AGY36940.1; AGY36939.1

Cytosine specific methyltransferase of 227 aa
  Example: Methyltransferase of Siphoviridae sp.
  Substrates: deoxyribonucleic acid
  Protein: DAQ72307.1 - Caudoviricetes sp.

The entry described above is The Phage T7 Injectisome (T7 Injectisome) Family (TC 3.A.17).